LINC00632 (Homo sapiens): relations recorded in Comparative Toxicogenomics Database
Gene-to-gene relations here were derived automatically, often by joining two papers through a shared chemical. They need not mean that one gene acts on the other.

LINC00632 has its expression controlled by NOG [PMID 27188386].
LINC00632 is affected by S-(1,2-dichlorovinyl)-L-cysteine [PMID 35811015]; benzo[a]pyrene [PMID 27901495]; bisphenol A [PMID 31715268]; dorsomorphin [PMID 27188386]; graphene oxide [PMID 29348435]; lipopolysaccharide [PMID 35811015]; valproic acid [PMID 23179753, 25979313, 26272509, 27188386].